Regulon: NtrC regulon
Species: Granulibacter bethesdensis CGDNIH1
Database: RegPrecise 3
Biological process: Nitrogen assimilation
Effector: Phosphorylated NtrB, signal histidine kinase
Regulator family: Fis
Regulator locus tag: GbCGDNIH1_1226
Regulog: NtrC - Rhodospirillales
Regulator type: Transcription factor
Regulation mode: activator (repressor)
Size: 7 genes in 2 operons
Method: comparative genomics reconstruction; positions are relative to the first gene's start codon

Regulated operons:
Operon glnK-amtB
  Site: TGCGTACAAAATGGGCA at -91 (score 4.2)
  glnK (GbCGDNIH1_2136): Nitrogen regulatory protein P-II
  amtB (GbCGDNIH1_2135): Ammonium transporter
Operon nifR3-ntrB-ntrC-ntrY-ntrX
  Site: TGCCCAAATCATGGGCA at -10 (score 5.1)
  nifR3 (GbCGDNIH1_1228): Nitrogen assimilation transcriptional regulator NtrX, Fis family
  ntrB (GbCGDNIH1_1227): Nitrogen regulation protein NR(II) (EC 2.7.3.-)
  ntrC (GbCGDNIH1_1226): Nitrogen regulation protein NR(I), Fis family
  ntrY (GbCGDNIH1_1225): Nitrogen regulation protein NtrY, sensor kinase (EC 2.7.3.-)
  ntrX (GbCGDNIH1_1224): Nitrogen assimilation transcriptional regulator NtrX, Fis family
